ABCG2
Type: protein
Organism: Homo sapiens
Identifier: Q9UNQ0
Protein name: Broad substrate specificity ATP-binding cassette transporter ABCG2

Curated causal relations that act on it:
PIM1 (Serine/threonine-protein kinase pim-1) up-regulates the activity of ABCG2 by phosphorylation at Thr362 (GEKKKKItVFKEISY).
  Evidence (PMID 18056989; Homo sapiens, prostate gland cancer cell): Pim-1 kinase phosphorylates BCRP/ABCG2 and thereby promotes its multimerization and drug-resistant activity in human prostate cancer cells This is further corroborated by our finding that the plasma membrane localization and drug-resistant activity of BCRP were compromised by T362A mutation.

CD44 (CD44 antigen) increases the expression of ABCG2 by transcriptional regulation (indirect).
  Evidence (PMID 34418441; Homo sapiens, fibroblast, pancreatic ductal carcinoma cell): CD44 KD reduced KLF4, ABCG2, and OCT3/4

PPARG (Peroxisome proliferator-activated receptor gamma) increases the expression of ABCG2 by transcriptional regulation (indirect).
  Evidence (PMID 16785230; Homo sapiens, dendritic cell): these results uncovered a mechanism by which up-regulation of functional ABCG2 expression can be achieved via exogenous or endogenous activation of the lipid-activated transcription factor, PPARgamma.

SALL4 (Sal-like protein 4) increases the expression of ABCG2 by transcriptional regulation (indirect).
  Evidence (PMID 21526180; Homo sapiens): we demonstrated that SALL4 was able to bind to the promoter region of ABCA3 and activate its expression while regulating the expression of ABCG2 indirectly. SALL4 expression was positively correlated to those of ABCG2 and ABCA3 in primary leukemic patient samples

SMARCA4 (SWI/SNF-related matrix-associated actin-dependent regulator of chromatin subfamily A member 4) increases the expression of ABCG2 by transcriptional regulation (indirect).
  Evidence (PMID 18234970; Homo sapiens): An increased association of the chromatin remodeling factor, Brg-1, to the ABCG2 promoter was observed consistently in S1 and H460 cells where ABCG2 expression was activated by romidepsin treatment

SPP1 (Osteopontin) increases the expression of ABCG2 by transcriptional regulation (indirect).
  Evidence (PMID 34418441; Homo sapiens, fibroblast, pancreatic ductal carcinoma cell): OPN/SPP1 KD decreased the expressions of KLF4, NANOG, OCT3/4, and ABCG2 compared to scrambled control CAF-CM-treated PC cells